Pathway: biotin biosynthesis
Organism: Nitrosopumilus maritimus (strain SCM1)

Class: Cofactor biosynthesis

Sub-pathway: biotin from 7,8-diaminononanoate
Step 1 of 2: ATP-dependent dethiobiotin synthetase BioD, gene bioD (Nmar_0823), UniProt A9A5K8, EC 6.3.3.3
  (7R,8S)-7,8-diammoniononanoate + CO2 + ATP = (4R,5S)-dethiobiotin + ADP + phosphate + 3 H(+) [RHEA:15805]
  Cofactors: Mg(2+)
  Location: Cytoplasm
  Evidence for the pathway: by sequence model
Step 2 of 2: Biotin synthase, gene bioB (Nmar_0821), UniProt A9A5K6, EC 2.8.1.6
  (4R,5S)-dethiobiotin + (sulfur carrier)-SH + 2 reduced [2Fe-2S]-[ferredoxin] + 2 S-adenosyl-L-methionine = (sulfur carrier)-H + biotin + 2 5'-deoxyadenosine + 2 L-methionine + 2 oxidized [2Fe-2S]-[ferredoxin] [RHEA:22060]
  Cofactors: [4Fe-4S] cluster, [2Fe-2S] cluster
  Function: Catalyzes the conversion of dethiobiotin (DTB) to biotin by the insertion of a sulfur atom into dethiobiotin via a radical-based mechanism.
  Evidence for the pathway: by sequence model
